Ccr1: innate immunity interactions
Curated in InnateDB. Organism: Mus musculus.

Ccl3 interacts with Ccr1 (physical association). competition binding, ovary cell line, PMID 9139699
Ccl4 interacts with Ccr1 (physical association). competition binding, ovary cell line, PMID 9139699
Ccr1 interacts with CCL3 (physical association). competition binding, ovary cell line, PMID 9139699
Ccr1 interacts with CCL4 (physical association). competition binding, ovary cell line, PMID 9139699